Ortholog: PH and SEC7 domain-containing protein
KEGG ortholog K12494
Symbol: PSD

## Pathways
- Endocytosis (map04144)
- Axon regeneration (map04361)

## Functional classification
- KEGG Orthology (KO) > Brite Hierarchies > Protein families: genetic information processing > Membrane trafficking
- Membrane trafficking > Endocytosis > Arf GTPases and associated proteins > Arf associated proteins

## Genes in model organisms
- Homo sapiens (human): PSD3, PSD4, PSD, PSD2
- Mus musculus (house mouse): Psd4, Psd3, Psd, Psd2
- Drosophila melanogaster (fruit fly): Efa6
- Caenorhabditis elegans (nematode): efa-6
- Rattus norvegicus (rat): Psd, Psd3, Psd2, Psd4
- Danio rerio (zebrafish): 101886286, psd2, psd3l

## References
- Derrien V et al. A conserved C-terminal domain of EFA6-family ARF6-guanine nucleotide exchange factors induces lengthening of microvilli-like membrane protrusions. J Cell Sci 115:2867-79 (2002)
